alpha-D-Gal-(1->3)-beta-D-Gal-(1->3)-alpha-D-GalNAc-(1->3)-alpha-D-GlcNAc-PP-undecaprenol (cpd47204) in ModelSEED biochemistry

formula C83H136N2O27P2, charge -2, mass 1655.932; SMILES CC(=O)N[C@H]1[C@@H](O[C@H]2[C@H](O)[C@@H](CO)O[C@H](OP(=O)([O-])OP(=O)([O-])OC/C=C(/C)CC/C=C(/C)CC/C=C(/C)CC/C=C(/C)CC/C=C(/C)CC/C=C(/C)CC/C=C(/C)CC/C=C(/C)CC/C=C(/C)CC/C=C(/C)CCC=C(C)C)[C@@H]2NC(C)=O)O[C@H](CO)[C@H](O)[C@@H]1O[C@@H]1O[C@H](CO)[C@H](O)[C@H](O[C@H]2O[C@H](CO)[C@H](O)[C@H](O)[C@H]2O)[C@H]1O; InChIKey MCLJGJKBHXEZIO-PRDCSZGLSA-L

Synonyms: alpha-D-galactopyranosyl-(1->3)-beta-D-galactopyranosyl-(1->3)-N-acetyl-alpha-D-galactosaminyl-(1->3)-N-acetyl-alpha-D-glucosaminyl-diphospho-ditrans,octacis-undecaprenol

MetaCyc CPD-23794

Formed in:
- UDP-D-galactopyranose + beta-D-Gal-(1->3)-alpha-D-GalNAc-(1->3)-alpha-D-GlcNAc-PP-Und <=> UDP + H+ + alpha-D-Gal-(1->3)-beta-D-Gal-(1->3)-alpha-D-GalNAc-(1->3)-alpha-D-GlcNAc-PP-undecaprenol (rxn59009)
Consumed in:
- GDP-beta-L-fucose + alpha-D-Gal-(1->3)-beta-D-Gal-(1->3)-alpha-D-GalNAc-(1->3)-alpha-D-GlcNAc-PP-undecaprenol <=> GDP + H+ + alpha-L-Fuc-(1->2)-[alpha-D-Gal-(1->3)]-beta-D-Gal-(1->3)-alpha-D-GalNAc-(1->3)-alpha-D-GlcNAc-PP-Und (rxn59945)